Methylguanidine (cpd01544) in ModelSEED biochemistry

formula C2H8N3, charge 1, mass 74.0; SMILES C[NH+]=C(N)N; InChIKey CHJJGSNFBQVOTG-UHFFFAOYSA-O

Synonyms: amino(methylamino)methaniminium; methylguanidinium; methylguanidinium cation; methylguanidinium(1+)

KEGG C02294; MetaCyc CPD-593; ChEBI 57840

Formed in:
- H2O + 2 H+ + Creatinine => Acetate + Methylguanidine (rxn24276)
- H2O + Creatinine + Donor-H2 <=> Acetate + Methylguanidine + Acceptor (rxn47347)
Consumed in:
- H2O + Methylguanidine => Urea + Methanamine (rxn01162, EC 3.5.3.16)